Reaction: UDPglucose + Apigenin <-> UDP + 7-O-beta-D-Glucosyl-5,7,4'-trihydroxyflavone (SABIO-RK)
Pathways: Flavone and flavonol biosynthesis; Flavonoid biosynthesis
KEGG Reaction: R03574